Organism: Clostridium cellulolyticum H10
Source: RegPrecise 3
Regulator type: RNA regulatory element
Size: 2 genes in 1 operons
Method: comparative genomics reconstruction; positions are relative to the first gene's start codon

Regulated operons:
Operon Ccel_1198-valS
  Element: TAAAGGCTGTGAATA... at -283 (score 102.1)
  Ccel_1198: hypothetical protein
  valS (Ccel_1199): Valyl-tRNA synthetase (EC 6.1.1.9)

Regulon: T-box(Val) regulon
Biological process: Amino acid metabolism
Effector: Val-tRNA
Regulator family: RF00230
Regulog: T-box(Val) - Clostridiaceae
